enabled by mrtfa.L Xlae
GO-CAM causal activity model. Organism: Xenopus laevis.

Activities:
1. activity of mrtfa.L [morpholino experiment: PMID 40748209]
   part of: neural tube closure [PMID 40748209]
2. activity of mrtfa.L [morpholino experiment: PMID 40748209]
   part of: apical constriction [PMID 40748209]
3. activity of mrtfa.L [constitutively active mutant protein: PMID 40748209]
   part of: regulation of actin cytoskeleton organization [PMID 40748209]
4. activity of mrtfa.L [constitutively active mutant protein: PMID 40748209]
   part of: protein localization to tricellular tight junction [PMID 40748209]
5. activity of mrtfa.L [luciferase reporter gene assay: PMID 40748209]
   is causally upstream of or within positive regulation of DNA-templated transcription, elongation [luciferase reporter gene assay: PMID 40748209]
6. activity of mrtfa.L [constitutively active mutant protein: PMID 40748209]
   is causally upstream of or within cell junction organization [constitutively active mutant protein: PMID 40748209]

Gene products: mrtfa.L